Protoporphyrin-IX biosynthesis in Saccharolobus islandicus (strain M.14.25 / Kamchatka #1) (Sulfolobus islandicus)

Class: Porphyrin-containing compound metabolism

Sub-pathway: 5-aminolevulinate from L-glutamyl-tRNA(Glu)
Step 1 of 2: Glutamyl-tRNA reductase, gene hemA (M1425_1955), UniProt C3MYE2, EC 1.2.1.70
  (S)-4-amino-5-oxopentanoate + tRNA(Glu) + NADP(+) = L-glutamyl-tRNA(Glu) + NADPH + H(+) [RHEA:12344]
  Evidence for the pathway: by sequence model
Step 2 of 2: Glutamate-1-semialdehyde 2,1-aminomutase, gene hemL (M1425_1953), UniProt C3MYE0, EC 5.4.3.8
  (S)-4-amino-5-oxopentanoate = 5-aminolevulinate [RHEA:14265]
  Cofactors: pyridoxal 5'-phosphate
  Location: Cytoplasm
  Evidence for the pathway: by sequence model

Sub-pathway: coproporphyrinogen-III from 5-aminolevulinate
Step 2 of 4: Probable porphobilinogen deaminase, gene hemC (M1425_1952), UniProt C3MYD9, EC 2.5.1.61
  4 porphobilinogen + H2O = hydroxymethylbilane + 4 NH4(+) [RHEA:13185]
  Cofactors: dipyrromethane
  Function: Tetrapolymerization of the monopyrrole PBG into the hydroxymethylbilane pre-uroporphyrinogen in several discrete steps.
  Evidence for the pathway: by sequence model
